MNXR104393: Shikimate transport in via proton symport (periplasm)

Reaction: PMF (MNXM01) [side 1] + shikimate (MNXM602) [side 1] = PMF (MNXM01) [side 2] + shikimate (MNXM602) [side 2]
Mass and charge balanced. Transport between compartments.

The same reaction in each source database:
- BiGG SKMt2: H+ [cytosol] + Shikimate [cytosol] = H+ [extracellular] + Shikimate [extracellular]
- BiGG SKMt2pp (Shikimate transport in via proton symport (periplasm)): H+ [cytosol] + Shikimate [cytosol] = H+ [periplasm] + Shikimate [periplasm]
- MetaCyc TRANS-RXN-27 (shikimate:proton symport): H+ [outside] + shikimate [outside] <=> H+ [inside] + shikimate [inside]
- Rhea 28971: shikimate(in) + H(+)(in) = shikimate(out) + H(+)(out)
- ModelSEED rxn09256 (TRANS-RXN-27.cp; shikimate transport in via proton symport; shikimate:proton symport; transport of shikimate (secondary symport)): H+ [outside] + Shikimate [outside] = H+ [inside] + Shikimate [inside]
- ModelSEED rxn10827 (shikimate transport in via proton symport; SKMt2; TRANS-RXN-27.cp; shikimate:proton symport; transport of shikimate (secondary symport)): H+ [outside] + Shikimate [outside] = H+ [inside] + Shikimate [inside]
